Reaction: 3-methylbutanoyl-CoA:(acceptor) oxidoreductase
KEGG reaction R04096

Equation:
3-Methylbutanoyl-CoA + Electron-transferring flavoprotein <=> 3-Methylcrotonyl-CoA + Reduced electron-transferring flavoprotein

Compounds:
* 3-Methylbutanoyl-CoA (C02939, C26H44N7O17P3S)
* 3-Methylcrotonyl-CoA (C03069, C26H42N7O17P3S)
* Electron-transferring flavoprotein (C04253)
* Reduced electron-transferring flavoprotein (C04570)

Substrate-product pairs:
* 3-Methylbutanoyl-CoA / 3-Methylcrotonyl-CoA (RC00246)

Enzymes:
* 1.3.99.11 Transferred to (EC 1.3.8.4)

Cross-references:
* RHEA: 12279
